Pathway figure: Inflammatory response by Arid5a/Regnase-1/UPF1
Paper: Regulation of inflammatory responses by dynamic subcellular localization of RNA-binding protein Arid5a. Mitsuru Higa, et al. Proc Natl Acad Sci U S A. 2018 Feb 6;115(6):E1214-E1220. PMC5819453, F6

Caption: Model of inflammatory response by Arid5a/Regnase-1/UPF1. Regnase-1 localizes to the cytoplasm. Arid5a is imported via an importin-α/β1 pathway. UPF1 shuttles between the nucleus and the cytoplasm. In response to inflammation, the Toll-like receptor (TLR) is activated by LPS, and Il6 mRNA is induced by NF-κB. After that, Arid5a interacts with Il6 mRNA. Arid5a is exported to the cytoplasm via CRM1 pathway with UPF1.
